MNXR188525: 5'-nucleotidase (XMP)

Reaction: xanthosine (MNXM1103769) + phosphate (MNXM9) = XMP (MNXM1104385) + H2O (WATER)
Mass and charge balanced.
Compounds:
- xanthosine (MNXM1103769; chebi:18107), C10H12N4O6, charge 0, SMILES O=C1NC(=O)C2=C(N1)N([C@@H]1O[C@H](CO)[C@@H](O)[C@H]1O)C=N2
- phosphate (MNXM9; chebi:43474), HO4P, charge -2, SMILES [H]OP(=O)([O-])[O-]
- XMP (MNXM1104385; chebi:57464), C10H11N4O9P, charge -2, SMILES O=C1NC(=O)C2=C(N1)N([C@@H]1O[C@H](COP(=O)([O-])[O-])[C@@H](O)[C@H]1O)C=N2
- H2O (WATER; mnx:WATER), H2O, charge 0, SMILES [H]O[H]
EC numbers: 3.1.3.5 (5'-nucleotidase)

The same reaction in each source database:
- BiGG NTD10 (5'-nucleotidase (XMP)): Phosphate + Xanthosine = H2O H2O + Xanthosine 5'-phosphate
- BiGG NTD10pp (5'-nucleotidase (XMP)): Phosphate + Xanthosine = H2O H2O + Xanthosine 5'-phosphate
- KEGG R02719 (xanthosine 5'-phosphate phosphohydrolase): Xanthosine 5'-phosphate + H2O <=> Xanthosine + Orthophosphate
- MetaCyc XMPXAN-RXN: XMP + H2O => xanthosine + phosphate
- Rhea 28530: XMP + H2O = xanthosine + phosphate
- SABIO-RK 129: H2O + XMP = Phosphate + Xanthosine
- ModelSEED rxn01961 (Xanthosine 5'-phosphate phosphohydrolase; 5'-nucleotidase (XMP); R02719; XMP-5'-nucleotidase; xmp nucleotidase): H2O + XMP = Phosphate + Xanthosine
- ModelSEED rxn29979 (5'-nucleotidase (XMP); NTD10pp; XMP-5'-nucleotidase; Xanthosine 5'-phosphate phosphohydrolase; xmp nucleotidase): H2O + XMP = Phosphate + Xanthosine
- ModelSEED rxn31106 (XMPXAN-RXN; 5'-nucleotidase (XMP); XMP-5'-nucleotidase; Xanthosine 5'-phosphate phosphohydrolase; reac_1399; xmp nucleotidase): H2O + XMP = Phosphate + Xanthosine
- ModelSEED rxn33762 (Xanthosine 5'-phosphate phosphohydrolase; 5'-nucleotidase (XMP); XMP-5'-nucleotidase; rxn1614_r; xmp nucleotidase): H2O + XMP = Phosphate + Xanthosine
- VMH NTD10: Water + Xanthosine 5-phosphate => hydrogenphosphate + xanthosine
